RHEA:23572: phloroisovalerophenone synthase

Enzyme classification: EC 2.3.1.156, phloroisovalerophenone synthase
Equation: 3-methylbutanoyl-CoA + 3 malonyl-CoA + 3 H(+) = phlorisovalerophenone + 3 CO2 + 4 CoA
Participants:
- 3-methylbutanoyl-CoA [isovaleryl-CoA(4−)]: CHEBI:57345; formula C26H40N7O17P3S, charge -4; SMILES CC(C)CC(=O)SCCNC(=O)CCNC(=O)[C@H](O)C(C)(C)COP(=O)([O-])OP(=O)([O-])OC[C@H]1O[C@@H](n2cnc3c(N)ncnc32)[C@H](O)[C@@H]1OP(=O)([O-])[O-]
- 3 x malonyl-CoA [malonyl-CoA(5−)]: CHEBI:57384; formula C24H33N7O19P3S, charge -5; SMILES CC(C)(COP(=O)([O-])OP(=O)([O-])OC[C@H]1O[C@@H](n2cnc3c(N)ncnc32)[C@H](O)[C@@H]1OP(=O)([O-])[O-])[C@@H](O)C(=O)NCCC(=O)NCCSC(=O)CC(=O)[O-]
- 3 x H(+) [hydron]: CHEBI:15378; formula H, charge 1; SMILES [H+]
- phlorisovalerophenone [3-methyl-1-(2,4,6-trihydroxyphenyl)butan-1-one]: CHEBI:15951; formula C11H14O4, charge 0; SMILES CC(C)CC(=O)c1c(O)cc(O)cc1O
- 3 x CO2 [carbon dioxide]: CHEBI:16526; formula CO2, charge 0; SMILES O=C=O
- 4 x CoA [coenzyme A(4−)]: CHEBI:57287; formula C21H32N7O16P3S, charge -4; SMILES CC(C)(COP(=O)([O-])OP(=O)([O-])OC[C@H]1O[C@@H](n2cnc3c(N)ncnc32)[C@H](O)[C@@H]1OP(=O)([O-])[O-])[C@@H](O)C(=O)NCCC(=O)NCCS
Reaction SMILES (left to right): CC(C)CC(=O)SCCNC(=O)CCNC(=O)[C@H](O)C(C)(C)COP(=O)([O-])OP(=O)([O-])OC[C@H]1O[C@@H](N2C=NC3=C2N=CN=C3N)[C@H](O)[C@@H]1OP(=O)([O-])[O-].CC(C)(COP(=O)([O-])OP(=O)([O-])OC[C@H]1O[C@@H](N2C=NC3=C2N=CN=C3N)[C@H](O)[C@@H]1OP(=O)([O-])[O-])[C@@H](O)C(=O)NCCC(=O)NCCSC(=O)CC(=O)[O-].CC(C)(COP(=O)([O-])OP(=O)([O-])OC[C@H]1O[C@@H](N2C=NC3=C2N=CN=C3N)[C@H](O)[C@@H]1OP(=O)([O-])[O-])[C@@H](O)C(=O)NCCC(=O)NCCSC(=O)CC(=O)[O-].CC(C)(COP(=O)([O-])OP(=O)([O-])OC[C@H]1O[C@@H](N2C=NC3=C2N=CN=C3N)[C@H](O)[C@@H]1OP(=O)([O-])[O-])[C@@H](O)C(=O)NCCC(=O)NCCSC(=O)CC(=O)[O-].[H+].[H+].[H+]>>CC(C)CC(=O)C1=C(O)C=C(O)C=C1O.O=C=O.O=C=O.O=C=O.CC(C)(COP(=O)([O-])OP(=O)([O-])OC[C@H]1O[C@@H](N2C=NC3=C2N=CN=C3N)[C@H](O)[C@@H]1OP(=O)([O-])[O-])[C@@H](O)C(=O)NCCC(=O)NCCS.CC(C)(COP(=O)([O-])OP(=O)([O-])OC[C@H]1O[C@@H](N2C=NC3=C2N=CN=C3N)[C@H](O)[C@@H]1OP(=O)([O-])[O-])[C@@H](O)C(=O)NCCC(=O)NCCS.CC(C)(COP(=O)([O-])OP(=O)([O-])OC[C@H]1O[C@@H](N2C=NC3=C2N=CN=C3N)[C@H](O)[C@@H]1OP(=O)([O-])[O-])[C@@H](O)C(=O)NCCC(=O)NCCS.CC(C)(COP(=O)([O-])OP(=O)([O-])OC[C@H]1O[C@@H](N2C=NC3=C2N=CN=C3N)[C@H](O)[C@@H]1OP(=O)([O-])[O-])[C@@H](O)C(=O)NCCC(=O)NCCS
Status: approved, chemically balanced.
Gene Ontology function: GO:0050634 phloroisovalerophenone synthase activity
Cross-references: MetaCyc 2.3.1.156-RXN; KEGG R05331

Enzymes curated in Swiss-Prot (3 proteins, 2 organisms):
- Humulus lupulus (European hop): VPS, Phloroisovalerophenone synthase (O80400; physiological direction left-to-right; experimental; PMID:10336650, PMID:11272819, PMID:15170123); chs_H1, Chalcone synthase H1 (Q9FEY5; physiological direction left-to-right; experimental; PMID:15170123)
- Psilotum nudum (Whisk fern) (Lycopodium nudum): VPS, Phloroisovalerophenone synthase (Q9SLX9)

Literature: PMID:10336650, PMID:9883590
